A KEGG ortholog group

Reactions catalysed
Geranyl diphosphate <=> (-)-alpha-Pinene + Diphosphate (R05765)
Geranyl diphosphate <=> (-)-beta-Pinene + Diphosphate (R05766)

Pathways
Monoterpenoid biosynthesis (map00902)
Metabolic pathways (map01100)
Biosynthesis of secondary metabolites (map01110)

Functional classification
Enzymes > 4. Lyases > 4.2  Carbon-oxygen lyases > 4.2.3  Acting on phosphates > 4.2.3.119  (-)-alpha-pinene synthase
Enzymes > 4. Lyases > 4.2  Carbon-oxygen lyases > 4.2.3  Acting on phosphates > 4.2.3.120  (-)-beta-pinene synthase

This ortholog is (-)-alpha/(-)-beta-pinene synthase.
KEGG ortholog K07384
Symbol: AG3
EC: 4.2.3.119, 4.2.3.120

Cross-references
GO: 0050550

References
Bohlmann J et al. Monoterpene synthases from grand fir (Abies grandis). cDNA isolation, characterization, and functional expression of myrcene synthase, (-)-(4S)-limonene synthase, and (-)-(1S,5S)-pinene synthase. J Biol Chem 272:21784-92 (1997) PMID:9268308
Bohlmann J et al. Plant terpenoid synthases: molecular biology and phylogenetic analysis. Proc Natl Acad Sci U S A 95:4126-33 (1998) PMID:9539701
